Reaction catalysed:
- dTDP-3-amino-3,4,6-trideoxy-alpha-D-glucose + 2 S-adenosyl-L-methionine = dTDP-alpha-D-desosamine + 2 S-adenosyl-L-homocysteine + 2 H(+)
Rhea reactions: dTDP-3-amino-3,4,6-trideoxy-alpha-D-glucose + 2 S-adenosyl-L-methionine = dTDP-alpha-D-desosamine + 2 S-adenosyl-L-homocysteine + 2 H(+) (RHEA:31759)
Pathways recorded on its proteins:
- Antibiotic biosynthesis (1)

Swiss-Prot proteins (1 in 1 organisms):
- Streptomyces venezuelae: desVI (Q9ZGH6)

This is EC 2.1.1.234, dTDP-3-amino-3,4,6-trideoxy-alpha-D-glucopyranose N,N-dimethyltransferase.
Class: Transferases (EC 2.-.-.-) > Transferring one-carbon groups (EC 2.1.-.-) > Methyltransferases (EC 2.1.1.-)
Comments:
- The enzyme is involved in the biosynthesis of desosamine, a 3-(dimethylamino)-3,4,6-trideoxyhexose found in certain macrolide antibiotics such as erthyromycin, azithromycin, and clarithromycin.
